MNXR188592: 2-Octaprenyl-6-methoxy-benzoquinol methylase, mitochodnrial

Reaction: S-adenosyl-L-homocysteine + 2-Octaprenyl3-methyl-6-methoxy-1,4-benzoquinol (5 repeating units) = S-adenosyl-L-methionine + 2-Octaprenyl-6-methoxy-1,4-benzoquinol (5 repeating units)
Not balanced or not checked.
Compounds:
- S-adenosyl-L-homocysteine (MNXM1102167; chebi:57856), C14H20N6O5S, charge 0, SMILES NC1=NC=NC2=C1N=CN2[C@@H]1O[C@H](CSCC[C@H]([NH3+])C(=O)[O-])[C@@H](O)[C@H]1O
- 2-Octaprenyl3-methyl-6-methoxy-1,4-benzoquinol (5 repeating units) (MNXM6754; biggM:2ommbl_5)
- S-adenosyl-L-methionine (MNXM1363767; chebi:59789), C15H23N6O5S, charge 1, SMILES C[S+](CC[C@H]([NH3+])C(=O)[O-])C[C@H]1O[C@@H](N2C=NC3=C2N=CN=C3N)[C@H](O)[C@@H]1O
- 2-Octaprenyl-6-methoxy-1,4-benzoquinol (5 repeating units) (MNXM6753; biggM:2ombzl_5)

The same reaction in each source database:
- BiGG OMBZLM6m: S-Adenosyl-L-homocysteine + H+ + 2-Octaprenyl3-methyl-6-methoxy-1,4-benzoquinol (5 repeating units) = S-Adenosyl-L-methionine + 2-Octaprenyl-6-methoxy-1,4-benzoquinol (5 repeating units)
- ModelSEED rxn09572 (2-Octaprenyl-6-methoxy-benzoquinol methylase, mitochodnrial; 2-Octaprenyl-6-methoxy-benzoquinol methylase; OMBZLM6m): S-Adenosyl-L-methionine + 2-Octaprenyl-6-methoxy-1,4-benzoquinol (5 repeating units) = S-Adenosyl-homocysteine + H+ + 2-Octaprenyl3-methyl-6-methoxy-1,4-benzoquinol (5 repeating units)
